Pathway figure: Model of RNF11 interactions in the TGFB receptor signaling pathway
Paper: Novel RING E3 Ubiquitin Ligases in Breast Cancer. Angelika Burger, et al. Neoplasia. 2006 Aug;8(8):689-695. PMC1601945, F1
Text mining of the figure suggests these Homo sapiens genes: SMURF2, SMAD7, SMAD4, RNF11

Caption: Model of RNF11 interactions in the TGFβ receptor signaling pathway. RNF11 acts against the degradation of the TGFβ receptor, enhancing its tumor-suppressor effects on breast cancer.
